Type: synthetic organic

Targets:
1. CDC like kinase 1 [Clk1] (inhibitor, inhibition; pIC50 7.2; mouse; PMID 23454515)
2. CDC like kinase 2 [Clk2] (inhibitor, inhibition; pIC50 6.7; mouse; PMID 23454515)
3. CDC like kinase 3 [Clk3] (inhibitor, inhibition; pIC50 6.3; mouse; PMID 23454515)
4. CDC like kinase 4 [Clk4] (inhibitor, inhibition; pIC50 7.2; mouse; PMID 23454515)
5. dual specificity tyrosine phosphorylation regulated kinase 1A [DYRK1A] (inhibitor, inhibition; pIC50 7.6; human; PMID 23454515)
6. dual specificity tyrosine phosphorylation regulated kinase 1B [DYRK1B] (inhibitor, inhibition; pIC50 7.1; human; PMID 23454515)
7. dual specificity tyrosine phosphorylation regulated kinase 2 [DYRK2] (inhibitor, inhibition; pIC50 6.9; human; PMID 23454515)
8. dual specificity tyrosine phosphorylation regulated kinase 3 [DYRK3] (inhibitor, inhibition; pIC50 6.7; human; PMID 23454515)

Ligand: compound 3b [PMID: 23454515]